Ano8 (MGI:MGI:2687327)
GO-CAM causal activity model. Organism: Mus musculus.

Annotated activities:
- Ano8 has not intracellularly calcium-gated chloride channel activity; occurs in fetal thymocyte [direct assay: PMID 23532839]
- Ano8 has not intracellularly calcium-gated chloride channel activity; occurs in experimentally modified cell in vitro [direct assay: PMID 23532839]
- Ano8 has not phospholipid scramblase activity; occurs in fetal thymocyte [direct assay: PMID 23532839]
- Ano8 has not phospholipid scramblase activity; occurs in experimentally modified cell in vitro [direct assay: PMID 23532839]
Other statements:
- Ano8 (located in intracellular anatomical structure) [direct assay: PMID 20056604]